Candidate Homo sapiens genes, from OCR of the figure and alias matching: HDAC8, RXRA, SLC7A2, HDAC4, HDAC11, HDAC10, HDAC6, HDAC9, RXRB, SIRT1, HDAC3, VDR, SIRT3, BRCA1, SIRT6, HDAC7, SIRT5, SIRT4, HDAC5, SIRT2, HDAC1, HDAC2, RXRG, SIRT7

Caption: The model displays the critical role of BRCA1 in vitamin D-mediated regulation of p21waf1 and growth inhibition (A). In the absence of BRCA1, p21 as potentially other mutual targets of vitamin D and BRCA1 is not fully activated and cannot mediated cell cycle arrest and growth inhibition (B).
Paper: Cooperation between BRCA1 and vitamin D is critical for histone acetylation of the p21waf1 promoter and for growth inhibition of breast cancer cells and cancer stem-like cells. Itay Pickholtz, et al. Oncotarget. 2014 Dec;5(23):11827-11846. PMC4322975, F8
Pathway figure: Cooperation between BRCA1 and vitamin D is critical for histone acetylation of the p21waf1 promoter and for growth inhibition of breast cancer cells and cancer stem-like cells
